Predicted human protein complexes, hu.MAP 2.0, confidence level 4 of 5 (1 is the highest)

Complex 06570: PIP4K2C, PIP4K2B, PIP4K2A, ZRANB2
Complex 06572: CTNNAL1, SNTA1, SNTG2, SNTB2, SNTB1, DTNA, DTNB, DMD
Complex 06577: LRRC40, LRRTM2, CNPY3, OGN
Complex 06582: MAK16, WDR74, RPF1
Complex 06585: GPR155, FPR2
Complex 06590: MPHOSPH10, OSBPL6, OSBPL3, NOP53, IMP4, IMP3, KRI1
Complex 06591: PLAAT3, MFAP4, OCLN
Complex 06592: SLC25A51, SLC25A38, MRAP2, PODXL, CD27
Complex 06593: SLC39A9, METTL16
Complex 06594: IL13RA1, MAP4K3
Complex 06598: NKX2-5, NAA80, PFN2
Complex 06600: NUP188, NUP155, HOXB5, NDC1, LYN
Complex 06605: RPS6KA3, DNAJC30, FGFR1, FGFR3, FGFR2
Complex 06610: MTRF1L, HEMK1
Complex 06614: MAGEA9;MAGEA9B, MAGEB16, MAGEA4, TCEAL8, MDM1
Complex 06615: ANXA4, MPST
Complex 06617: BMAL2, NPAS2, MANEA, OLFM1
Complex 06618: HEATR5B, AP1G2, AP1S2, AP1M2, AP1AR, SYNRG
Complex 06623: ST6GALNAC3, ST8SIA5, A4GALT, HLA-F, KLRA1P
Complex 06625: DNAJC14, ANTXR2, IGSF8, CD9
Complex 06630: UBE2E3, OTUB1, RNF10, USP15
Complex 06631: SLC25A12, SLC25A13
Complex 06635: TUBA3D, ATP1A4, P2RY8
Complex 06639: CDV3, SBDS, MMUT, PGD, CS
Complex 06640: SPATA2, SPHK1, MTFR1, CYLD, FGL2
Complex 06642: DNAJA2, DNAJA1, ENDOG
Complex 06646: CCDC148, SCGB2A1, LTF
Complex 06651: CASC3, UPF3A, HBB, HBD, CA1
Complex 06655: TBC1D5, VPS26B, VPS26A, VPS29, VPS35, SNX2, SNX5, SNX6, SNX1
Complex 06657: CSNK2A2, CSNK2A1, CSNK2B, NKAPD1, VSX1
Complex 06660: DYNLRB2, ENO2
Complex 06661: CAMKK2, SPINK2, GCHFR
Complex 06665: SERPINB5, GLB1, CTSA
Complex 06668: VPS9D1, VPS4B, VTA1
Complex 06670: TMEM79, GPRC5A, MPZL3, FLOT1, FLOT2, DSG2
Complex 06675: PARP4, MVP
Complex 06678: FDFT1, RTL10, P2RX1
Complex 06679: CREB3, PDGFC, OGT
Complex 06680: CEP85L, MPPED1, PHKG2, PHKG1, PHKA2, PHKA1, PHKB
Complex 06681: CCDC59, HADHA, RPF2